Series-a and Series-b Ganglioside Synthesis Pathway
Ganglioside Metabolism and Parkinson's Disease. John Forsayeth, et al. Front Neurosci. 2018;12:45. PMC5807391, F1
